Relations of Homo sapiens NME7 in HumanCyc, through Pathway Commons
Pathway Commons derived these pairs by rule from the database's reactions. Any PMIDs belong to those reactions, and may not test the pair.

NME7 catalyses a step that follows the step catalysed by A4GALT [PMID 10747952, 10748143, 11896312]; ABO [PMID 2121736]; AK3; AK4; ALG13; ALG5; ATP5F1A [PMID 12110673]; ATP5F1B [PMID 12110673]; ATP5F1C [PMID 12110673]; ATP5F1D [PMID 12110673]; ATP5F1E [PMID 12110673]; ATP5MC1 [PMID 12110673]; ATP5MC2 [PMID 12110673]; ATP5MC3 [PMID 12110673]; ATP5ME [PMID 12110673]; ATP5MF [PMID 12110673]; ATP5MG [PMID 12110673]; ATP5PB [PMID 12110673]; ATP5PD [PMID 12110673]; ATP5PF [PMID 12110673]; ATP5PO [PMID 12110673]; ATP6V0A1 [PMID 9572882, 9916796, 10224039, 10888887, 12628346, 18157129 and 2 more]; ATP6V0B [PMID 9572882, 9916796, 10224039, 10888887, 12628346, 18157129 and 2 more]; ATP6V0C [PMID 9572882, 9916796, 10224039, 10888887, 12628346, 18157129 and 2 more]; ATP6V0D1 [PMID 9572882, 9916796, 10224039, 10888887, 12628346, 18157129 and 2 more].
NME7 catalyses a step that follows the step catalysed by ATP6V0E1 [PMID 9572882, 9916796, 10224039, 10888887, 12628346, 18157129 and 2 more]; ATP6V1A [PMID 9572882, 9916796, 10224039, 10888887, 12628346, 18157129 and 2 more]; ATP6V1B2 [PMID 9572882, 9916796, 10224039, 10888887, 12628346, 18157129 and 2 more]; ATP6V1C1 [PMID 9572882, 9916796, 10224039, 10888887, 12628346, 18157129 and 2 more]; ATP6V1D [PMID 9572882, 9916796, 10224039, 10888887, 12628346, 18157129 and 2 more]; ATP6V1E1 [PMID 9572882, 9916796, 10224039, 10888887, 12628346, 18157129 and 2 more]; ATP6V1F [PMID 9572882, 9916796, 10224039, 10888887, 12628346, 18157129 and 2 more]; ATP6V1G1 [PMID 9572882, 9916796, 10224039, 10888887, 12628346, 18157129 and 2 more]; ATP6V1H [PMID 9572882, 9916796, 10224039, 10888887, 12628346, 18157129 and 2 more]; ATPAF1 [PMID 12110673]; ATPAF2 [PMID 12110673]; B3GALNT1 [PMID 10993897, 12023287]; B3GALT1 [PMID 9582303]; B3GALT4 [PMID 1606358, 9312075, 21519903]; B3GALT5 [PMID 3349045, 10212226, 10837462]; B3GNT2 [PMID 9892646, 35508452]; B3GNT5 [PMID 11283017]; B4GALNT1 [PMID 1601877, 1606358, 7961890]; B4GALNT3; B4GALNT4; B4GALT1 [PMID 9857011, 11947697, 12763019]; B4GALT2 [PMID 9405390]; B4GALT3 [PMID 9405390]; B4GALT4 [PMID 9792633, 35508452]; B4GALT5.
NME7 catalyses a step that follows the step catalysed by B4GALT6 [PMID 10320813]; CDK11A; DNM1; DNM1L; DNM2; DNM3; DOLK; EXT1 [PMID 9620772, 9756849]; EXT2 [PMID 9620772, 9756849]; GALNT1 [PMID 7592619, 8690719]; GALNT10; GALNT11; GALNT12; GALNT13; GALNT14; GALNT15; GALNT16; GALNT17; GALNT18; GALNT2; GALNT3; GALNT4; GALNT5; GALNT6; GALNT7.
NME7 catalyses a step that follows the step catalysed by GALNT8; GALNT9; GALNTL6; GBGT1 [PMID 23255552]; GCNT2 [PMID 8449405, 11739194]; GCNT3 [PMID 9915862, 35508452]; GNE; HAS1; HAS2; HAS3; LALBA [PMID 11947697]; LSG1; MT-ATP6 [PMID 12110673]; MT-ATP8 [PMID 12110673]; MTG1; NTPCR [PMID 17291528]; NUDT10 [PMID 12121577]; NUDT11 [PMID 12121577]; NUDT5 [PMID 27257257]; OGT [PMID 2137449]; PIGA; PIGC; PIGH; PIGP; PIGQ.
NME7 catalyses a step that follows the step catalysed by PIGY; PKLR [PMID 3126495]; PKM [PMID 1854723]; UGCG [PMID 8643456]; UGT1A4 [PMID 1898728, 12433823, 14570768]; UGT1A8 [PMID 17875670]; UGT2B11 [PMID 1352209, 2249376, 8301571, 12433823, 14570768, 14680362]; UGT8 [PMID 9125199, 25519837]; VDAC1; VDAC2; VDAC3; VPS9D1 [PMID 12110673].
NME7 catalyses a step that precedes the step catalysed by ADPGK; ATP5F1A [PMID 12110673]; ATP5F1B [PMID 12110673]; ATP5F1C [PMID 12110673]; ATP5F1D [PMID 12110673]; ATP5F1E [PMID 12110673]; ATP5MC1 [PMID 12110673]; ATP5MC2 [PMID 12110673]; ATP5MC3 [PMID 12110673]; ATP5ME [PMID 12110673]; ATP5MF [PMID 12110673]; ATP5MG [PMID 12110673]; ATP5PB [PMID 12110673]; ATP5PD [PMID 12110673]; ATP5PF [PMID 12110673]; ATP5PO [PMID 12110673]; ATP6V0A1 [PMID 9572882, 9916796, 10224039, 10888887, 12628346, 18157129 and 2 more]; ATP6V0B [PMID 9572882, 9916796, 10224039, 10888887, 12628346, 18157129 and 2 more]; ATP6V0C [PMID 9572882, 9916796, 10224039, 10888887, 12628346, 18157129 and 2 more]; ATP6V0D1 [PMID 9572882, 9916796, 10224039, 10888887, 12628346, 18157129 and 2 more]; ATP6V0E1 [PMID 9572882, 9916796, 10224039, 10888887, 12628346, 18157129 and 2 more]; ATP6V1A [PMID 9572882, 9916796, 10224039, 10888887, 12628346, 18157129 and 2 more]; ATP6V1B2 [PMID 9572882, 9916796, 10224039, 10888887, 12628346, 18157129 and 2 more]; ATP6V1C1 [PMID 9572882, 9916796, 10224039, 10888887, 12628346, 18157129 and 2 more]; ATP6V1D [PMID 9572882, 9916796, 10224039, 10888887, 12628346, 18157129 and 2 more].
NME7 catalyses a step that precedes the step catalysed by ATP6V1E1 [PMID 9572882, 9916796, 10224039, 10888887, 12628346, 18157129 and 2 more]; ATP6V1F [PMID 9572882, 9916796, 10224039, 10888887, 12628346, 18157129 and 2 more]; ATP6V1G1 [PMID 9572882, 9916796, 10224039, 10888887, 12628346, 18157129 and 2 more]; ATP6V1H [PMID 9572882, 9916796, 10224039, 10888887, 12628346, 18157129 and 2 more]; ATPAF1 [PMID 12110673]; ATPAF2 [PMID 12110673]; CANT1; CDS1 [PMID 9115637]; CDS2 [PMID 9889000]; CGAS [PMID 30007416]; CMAS; CRPPA [PMID 26923585]; DCTPP1; DNM1; DNM1L; DNM2; DNM3; DOLK; ENPP1 [PMID 1315502, 2211644, 7830796, 11771660, 12126783, 12147786 and 1 more]; ENPP3 [PMID 9344668, 10524196, 11342463]; ENTPD1 [PMID 31912, 237878, 1968061, 3511062, 4380255, 8529670 and 5 more]; ENTPD2 [PMID 31912, 237878, 1968061, 3511062, 4380255, 8981046 and 4 more]; ENTPD3 [PMID 31912, 237878, 1968061, 3511062, 4380255, 8981046 and 3 more]; ENTPD8 [PMID 31912, 237878, 1968061, 3511062, 4380255, 8981046 and 3 more]; GCH1 [PMID 2500984, 8068008].
NME7 catalyses a step that precedes the step catalysed by GUCY1A1; GUCY1A2; GUCY1B1; GUCY1B2; GUCY2C; GUCY2D; GUCY2F; ITPA; LSG1; MT-ATP6 [PMID 12110673]; MT-ATP8 [PMID 12110673]; MTG1; NPR1; NPR2; NTPCR [PMID 17291528]; PCNA [PMID 9889000]; PCYT1A [PMID 7918629]; PCYT1B; PCYT2 [PMID 9083101]; PKLR [PMID 3126495]; PKM [PMID 1854723]; PPCS [PMID 11923312]; PROKR2 [PMID 9889000]; TMEM230 [PMID 9889000]; UAP1 [PMID 8025165, 9603950].
NME7 catalyses a step that precedes the step catalysed by UGP2 [PMID 8631325]; VPS9D1 [PMID 12110673].
NME7 controls consumption of nucleoside 5'-diphosphate(3-).
NME7 controls production of nucleoside 5'-triphoshate.